RHEA:12472: glycine oxidase

Enzyme classification: EC 1.4.3.19, glycine oxidase
Equation: N-ethylglycine + O2 + H2O = ethylamine + glyoxylate + H2O2
Left side:
- N-ethylglycine [N-ethylglycine zwitterion]: CHEBI:57440; formula C4H9NO2, charge 0; SMILES CC[NH2+]CC(=O)[O-]
- O2 [dioxygen]: CHEBI:15379; formula O2, charge 0; SMILES O=O
- H2O [water]: CHEBI:15377; formula H2O, charge 0; SMILES O
Right side:
- ethylamine [ethylaminium]: CHEBI:566789; formula C2H8N, charge 1; SMILES CC[NH3+]
- glyoxylate: CHEBI:36655; formula C2HO3, charge -1; SMILES O=CC(=O)[O-]
- H2O2 [hydrogen peroxide]: CHEBI:16240; formula H2O2, charge 0; SMILES OO
Reaction SMILES (left to right): CC[NH2+]CC(=O)[O-].O=O.[H]O[H]>>CC[NH3+].[H]C(=O)C(=O)[O-].[H]OO[H]
Status: approved, chemically balanced.
Gene Ontology function: GO:0043799 glycine oxidase activity
Cross-references: MetaCyc RXN-8674; KEGG R05863

Enzymes curated in Swiss-Prot (3 proteins, 3 organisms):
- Bacillus subtilis (strain 168): thiO, Glycine oxidase (O31616; experimental; PMID:11744710, PMID:19864430, PMID:9827558)
- Geobacillus kaustophilus (strain HTA426): thiO, Glycine oxidase (Q5L2C2; experimental; PMID:17894345)
- Bacillus licheniformis: thiO, Glycine oxidase (S5FMM4; by similarity)

Literature: PMID:11744710, PMID:9827558, PMID:26920475, PMID:17894345, PMID:19864430
